Protein: TLR5 (toll like receptor 5)
Species: Homo sapiens
Database: PhosphoSitePlus regulatory sites
Protein type: Membrane protein, integral; Receptor, misc.
UniProt: O60602

Modified sites with a known effect (1):
- Y798 phosphorylation: VVGSLSQyQLMKHQS | domain TIR | function: activity, induced | process: transcription, induced | PMID 17157808; 25020193
